Protein complexes predicted from mass spectrometry experiments, hu.MAP 3.0, confidence level 2 of 6 (1 is the highest)
Organism: Homo sapiens
Each line gives the genes, then the name.

SLC17A2, ABCD4, KCNT2, ABCB9, UBQLN2, ATP8A1 -> Complex 07269.1
DLL1, GNPAT, POU6F2, EBF2 -> Complex 07270.1
FAM171A1, PCDH19, DCHS1, PCDH9, PCDH18, PCDHGB1 -> Complex 07271.1
RBMX, HNRNPK, ZNF326 -> Complex 07272.1
SARNP, THOC5, THOC7, ALKBH5, C19orf47, THOC1, POLDIP3, RBM27 -> Complex 07273.1
NEK7, EHD2 -> Complex 07274.1
GOLGA8A, PRR4, SNX27 -> Complex 07275.1
VASP, ZYX, ENAH, WBP2, EVL, TACC3 -> Complex 07276.1
SLC25A53, STPG1, TIMCC, SPMIP9, NKX3-1, PDE10A -> Complex 07277.1
SETMAR, C1orf52, YJU2 -> Complex 07278.1
SLIT3, HOXC6, CCL3, NDNF, BEX4, HS3ST3B1 -> Complex 07279.1
TRIM28, ZNF124, ZNF674, KRABD4, KRABD5, ZNF615 -> Complex 07280.1
LZTS3, C10orf71, DYRK1B -> Complex 07281.1
SYNGR3, ORC5, F2R, ARMC6, GALNT11, MUL1, SLC39A9, DAAM1 -> Complex 07282.1
GALK1, MSH6, HEATR6, COQ8A, PELO, FBXL12 -> Complex 07283.1
TRIM28, ZNF124, ZNF674, ZNF585B, KRABD4, KRABD5 -> Complex 07284.1
UNC13B, DIRAS1, SLC9A5, SNX20, DIRAS2 -> Complex 07285.1
SAG, ARRB2, ARRB1, BRPF1, TCOF1 -> Complex 07286.1
S100A8, S100A11, P47929, KIR3DS1, S100A7A, CALML5 -> Complex 07287.1
ZBED4, LMO2, GORAB, MEX3C, IPMK, PCLO -> Complex 07288.1
TOP2A, TOP2B, PHIP, ZNF451 -> Complex 07289.1
DNAJC8, SF3A1 -> Complex 07290.1
CLK3, RNPS1, APOBEC3F, YTHDC1 -> Complex 07291.1
ZNF99, TRIM28, ZNF124, ZNF674, KRABD4, KRABD5 -> Complex 07292.1
CEP85, CIAO2A -> Complex 07293.1
TPR, MAD2L1BP, ZSCAN29, PYROXD1, MAD1L1 -> Complex 07294.1
STIM1, UBE2J1 -> Complex 07295.1
TMPPE, KTI12, GPR35 -> Complex 07296.1
PHOSPHO1, RNPEPL1, DKK4 -> Complex 07297.1
KIF1C, NEMF, MFAP1, RBM6, PPIL4 -> Complex 07298.1
HAT1, SMARCA1, RBBP4, BPTF, NPAT, SHPRH, RBBP7, PWWP2B, CCDC71, ZNF521, ZNF512B, SALL1 -> Complex 07299.1
PCDHGB4, PCDHGB5, PCDHGB3, PCDHGB2 -> Complex 07300.1
CELA3A, ZNF843 -> Complex 07301.1
RAB34, RAB6A, GDI1, RABIF, RAB7A, RAB13, RAB8A, RAB10, RAB14, RAB1A, RAB31, RAB12, RAB1B -> Complex 07302.1
SSNA1, AIFM1, TXN, AK2, GFER, CHCHD4, CAMTA1 -> Complex 07303.1
TRIM24, ZNF776, HROB, TRIM33 -> Complex 07304.1
C16orf96, SHC1, GRB2, SOS2, GAREM2, GLS2, ERRFI1 -> Complex 07305.1
GRID2IP, FOXO3, SASH1, WEE1, YWHAH, CIC -> Complex 07306.1
CD6, VEZF1, DZIP1, DZIP1L, MYNN, DUSP12 -> Complex 07307.1
FCGR2A, MTTP -> Complex 07308.1
